Organism: Streptococcus pneumoniae (strain CGSP14)

Member: Coproporphyrin III ferrochelatase, gene cpfC (SPCG_0985), UniProt B2IPG3, EC 4.99.1.9
  coproporphyrin III + Fe(2+) => Fe-coproporphyrin III + 2 H(+) [RHEA:49572]
  Location: Cytoplasm
  Evidence for the pathway: by sequence model

Pathway: protoheme biosynthesis (porphyrin-containing compound metabolism) in Streptococcus pneumoniae (strain CGSP14).
